arginine dependent acid resistance

Organisms with evidence: Escherichia coli K-12 substr. MG1655
Source: MetaCyc

Reactions in order:
1. L-arginine + H+ => agmatine + CO2 (EC 4.1.1.19; ARGDECARBOX-RXN)
   enzyme: arginine decarboxylase [Pisum sativum], encoded by ADC (Q43075)
   enzyme: arginine decarboxylase [Pseudomonas aeruginosa], encoded by speA (PA4839)
   enzyme: arginine decarboxylase [Avena sativa], encoded by SPE1 (P22220)
   enzyme: arginine decarboxylase [Brassica juncea], encoded by MADC3 (Q9M617), MADC2 (Q9M618)
   enzyme: arginine decarboxylase, gene not recorded; cofactors: pyridoxal 5'-phosphate
   enzyme: arginine decarboxylase, degradative [Escherichia coli], encoded by adiA (b4117); cofactors: pyridoxal 5'-phosphate; inhibited by spermidine (competitive), a guanido compound (competitive), L-ornithine (competitive), L-lysine (competitive), a ureido compound (competitive); located in cytosol
   enzyme: arginine decarboxylase [Solanum lycopersicum], encoded by ADC (P49726)
   enzyme: pyruvoyl-dependent arginine decarboxylase, gene not recorded (protein arginine decarboxylase proenzyme cleavage product α subunit + arginine decarboxylase proenzyme cleavage product β subunit)
   enzyme: arginine decarboxylase, biosynthetic [Escherichia coli], encoded by speA (b2938); cofactors: pyridoxal 5'-phosphate, Mg2+; inhibited by α-difluoromethylarginine, (E)-α-monofluoromethyldehydroarginine, spermidine, α-monofluoromethylarginine, α-ethynylagmatine, α-monofluoromethylagmatine, α-allenylagmatine, putrescine (competitive); located in periplasm (sensu Gram-negative Bacteria)
   enzyme: arginine decarboxylase [Campylobacter jejuni], encoded by speA (A5KI48); cofactors: pyridoxal 5'-phosphate
   enzyme: arginine decarboxylase [Homo sapiens], encoded by ADC (Q96A70)
   enzyme: arginine decarboxylase [Bacillus subtilis], encoded by speA; located in cytosol
   enzyme: arginine decarboxylase [Thermococcus kodakarensis], encoded by pdaD

Genes (7): ADC, speA, SPE1, MADC3, adiA, MADC2, pdaD

Identifier: PWY0-1299
Pathway class: Acid Resistance
Expected taxonomic range: Bacteria
References: PMID 15494746, 12964244, 8383109

Summary:
Enteric bacteria must be able to survive extremely acidic conditions in order pass through the stomachs of their hosts. Escherichia coli contains acid resistance systems in order to maintain an internal pH of about 4.0 to 5.0 in a highly acidic environment with a pH of 2.0 to 2.5. Acid resistance system 3 (AR3) is the arginine-dependent acid resistance system which couples the transport activity of an arginine:agmatine antiporter, AdiC, with arginine decarboxylase, AdiA. AdiC functions by exchanging external arginine for internal agmatine. Arginine is imported into the cell through AdiC. Within the cell arginine is decarboxylated by AdiA to agmatine, releasing CO2 and replacing it with a proton. Agmatine is then exported through AdiC. This effectively consumes protons within the cytoplasm, raising the pH. An additional effect of the acid resistance systems that may be more important for survival is a reversal of the membrane potential such that a build-up of positive charges within the cell due to influx of protons and increased agmatine concentrations will counteract proton influx beyond a certain limit. ClC chloride channels provide a control mechanism to help maintain appropriate membrane potential by mediating chloride import coupled to proton export. AR2 is more efficient than AR3 or AR4 as a mediator of acid resistance at low pH. [PMID 15494746, 12964244]
